Cdcp1, Stat3, Met mouse PMID:33574034
Organism: Mus musculus
Type: Gene Ontology causal activity model
Gene products: Cdcp1, Met, Src, Stat3

Activities:
1. activity of Cdcp1 [mutant phenotype: PMID 33574034]
   is causally upstream of or within renal system development [mutant phenotype: PMID 33574034]
2. activity of Cdcp1 [mutant phenotype: PMID 33574034]
   is causally upstream of or within hepatocyte growth factor receptor signaling pathway [mutant phenotype: PMID 33574034]
3. activity of Cdcp1 [mutant phenotype: PMID 33574034]
   is causally upstream of or within step 4 (signaling) [mutant phenotype: PMID 33574034]
4. signaling
   Src signaling
5. activity of Cdcp1 [mutant phenotype: PMID 33574034]
   is causally upstream of or within step 6 (response to hepatocyte growth factor) [mutant phenotype: PMID 33574034]
6. response to hepatocyte growth factor
   occurs in: kidney cell [PMID 33574034]
7. activity of Cdcp1 [mutant phenotype: PMID 33574034]
   is causally upstream of or within step 8 (cell population proliferation) [mutant phenotype: PMID 33574034]
8. cell population proliferation
   occurs in: kidney cell [PMID 33574034]
9. activity of Cdcp1 [direct assay: PMID 33574034]
   is causally upstream of or within step 10 (establishment of protein localization) [direct assay: PMID 33574034]
10. establishment of protein localization
   input: Src [PMID 33574034]
   occurs in: membrane raft [PMID 33574034]
11. activity of Stat3 [direct assay: PMID 33574034]
   is causally upstream of or within gene expression [direct assay: PMID 33574034]
12. protein binding, enabled by Stat3 [physical interaction: PMID 33574034]
13. protein binding, enabled by Met [physical interaction: PMID 33574034]